Toward novel ways of MALT1 activation?
Ways and waves of MALT1 paracaspase activation. Laura Israël, et al. Cell Mol Immunol. 2018 Jan;15(1):8-11. PMC5827181, Figure 2

Toward novel ways of MALT1 activation?. ‘The path of reference’ represents the classical pathway of MALT1 activation as depicted in . TCR, T-cell receptor; BCR, B-cell receptor; CTL-R, C-type lectin receptor. ‘The TNFRSF way…’ is based on an understanding of and questions about signaling and NF-κB activation in the context of the OX40 pathway. OX40 stimulation leads to the recruitment of TRAF proteins at the cytoplasmic tail of the receptor, which might enable recruitment of a CBM complex via binding of a CARD protein to TRAF2() or lead to recruitment of MALT1 by TRAF6, perhaps together with BCL10., ‘Other paths?’ refers to pathways relying on signaling hubs able to recruit TRAF proteins, such as the IL-17R pathway via the protein, ACT1, which could potentially attract MALT1 in similar ways as proposed for the OX40 pathway. Finally, ‘the viral route’ summarizes the recent findings that two viral proteins, K13 and K15, from KSHV can activate MALT1 in a BCL10-dependent and likely CARD-independent manner—K13 binds to MALT1, possibly indirectly, whereas K15 does not—thus representing potential novel MALT1 activation pathways. CARD# represents CARD11 for antigen receptor (TCR/BCR) signaling; CARD9 for C-type-lectin (CTL)-receptor signaling and potentially stands for the four CARD/CARMA family proteins (CARD9, CARD10, CARD11, CARD14) or isoforms thereof, in case of the hypothesized signaling crosstalks depicted in the figure.

Automatic matches of the figure's words to Homo sapiens gene names (unchecked): TRAF2, TRAF5, TRAF3, MALT1, BCR, BCL10, TRAF6, TRAF4
